Organism: Homo sapiens

Regulation collected from pathway and interaction resources:
- FOXP3 (Forkhead box protein P3) regulates transcription of [this gene product] [HTRIdb; PMID 20554955]
- Transcription factors without a cited paper, each regulates transcription of [this gene product]: E2F1 [ENCODE-proximal, PAZAR, RegNetwork, TRED, DoRothEA confidence A]
- Small molecules without a cited paper, each acts on [this gene product]: 5978 [CancerDrugsDB]
- Binding partners, no direction known: BRAP [HINT, Lit-BM-17; PMID 23707952, 25820252]; SUN2 [HINT, IntAct, Lit-BM-17; PMID 22555292, 22632968, 22945352, 30833792, 33058875]

Intercellular roles and location: intracellular, plasma membrane, transmembrane, transmembrane predicted

Target: SYNE2
Identifier: Q8WXH0
Protein name: Nesprin-2